Relations of Homo sapiens PRKD2 in Comparative Toxicogenomics Database, through Pathway Commons
This database curates links between chemicals and genes. Its gene-to-gene pairs are inferred by rule, often only because both genes are linked to the same chemical, so the cited papers may not show a direct effect.

PRKD2 changes the state of AGT [PMID 26111765, 37951334]; ALDH3B1 [PMID 20699116, 37951334]; MAP1LC3B [PMID 37951334]; MAPK1 [PMID 36740185]; MAPK3 [PMID 36740185]; TP53 [PMID 30658077, 37951334].
PRKD2 controls expression of BGLAP [PMID 36740185]; FTH1 [PMID 37951334]; FTL [PMID 37951334]; NCOA4 [PMID 37951334]; PTK2 [PMID 36740185]; RUNX2 [PMID 36740185]; SPP1 [PMID 36740185].
PRKD2 controls production of malonaldehyde [PMID 37951334].
PRKD2 has its expression controlled by IL13 [PMID 37182445]; IL4 [PMID 37182445].
PRKD2 is affected by 2,3,7,8-tetrachlorodibenzodioxine [PMID 29704546]; 2-methylcholine [PMID 21179406]; 4,4'-sulfonyldiphenol [PMID 31601247]; Arsenic [PMID 18414638]; FR900359 [PMID 37730182]; N-methyl-4-phenylpyridinium [PMID 24810058]; Selenium [PMID 19244175]; Zinc deficiency [PMID 18593933]; acrylamide [PMID 32763439]; all-trans-retinoic acid [PMID 33167477]; aristolochic acid A [PMID 33212167]; bafilomycin A1 [PMID 37951334]; benzo[a]pyrene [PMID 21569818, 21632981, 22228805, 27901495]; caffeine [PMID 35688186]; carbamazepine [PMID 25979313]; chloroquine [PMID 37951334]; cisplatin [PMID 27392435, 27594783]; coumarin [PMID 35688186]; cyclosporin A [PMID 25562108]; diazinon [PMID 22964155]; dicrotophos [PMID 28302478]; diuron [PMID 35967413]; ethyl methanesulfonate [PMID 23649840]; lipopolysaccharide [PMID 37182445]; methyl methanesulfonate [PMID 23649840].
PRKD2 is affected by motexafin gadolinium [PMID 16357179]; ozone [PMID 35430440]; perfluorooctane-1-sulfonic acid [PMID 25812627]; perfluorooctanoic acid [PMID 25812627]; phorbol 13-acetate 12-myristate [PMID 24634417, 37562720]; thimerosal [PMID 27188386]; urethane [PMID 28818685]; valproic acid [PMID 19101580, 23179753, 29154799]; vorinostat [PMID 22083351]; zinc acetate [PMID 16357179].